formimidoyltetrahydrofolate cyclodeaminase
EC 4.3.1.4
Class: Lyases > Carbon-nitrogen lyases > Ammonia-lyases
Systematic name: 5-formimidoyltetrahydrofolate ammonia-lyase (cyclizing; 5,10-methenyltetrahydrofolate-forming)
Also called: formiminotetrahydrofolate cyclodeaminase; 5-formimidoyltetrahydrofolate ammonia-lyase (cyclizing)

## Reaction
  5-formimidoyltetrahydrofolate = 5,10-methenyltetrahydrofolate + NH3

## Reactions in KEGG
  5-Formiminotetrahydrofolate + H+ <=> 5,10-Methenyltetrahydrofolate + Ammonia (R02302)

## Substrates
  5-formimidoyltetrahydrofolate

## Products
  5,10-methenyltetrahydrofolate; NH3

## Pathways
  One carbon pool by folate (map00670)
  Metabolic pathways (map01100)

## Comment
  In eukaroytes, occurs as a bifunctional enzyme that also has glutamate formimidoyltransferase (EC 2.1.2.5) activity.

## Orthologs
  glutamate formiminotransferase / formiminotetrahydrofolate cyclodeaminase (FTCD, K13990): human FTCD
  formiminotetrahydrofolate cyclodeaminase (K01746)

## History
  EC 4.3.1.4 created 1961, modified 2000

## References
  Rabinowitz JC and Pricer WE. Formiminotetrahydrofolic acid and methenyltetrahydrofolic acid as intermediates in the formation of N10-formyltetrahydrofolic acid. J Am Chem Soc 78:5702-5704 (1956)
